DHDH (Homo sapiens): relations recorded in Comparative Toxicogenomics Database

DHDH is affected by 1,3,5-trimethylbenzene [PMID 33269480]; Copper [PMID 24690739]; Licochalcone B [PMID 33647349]; Silver [PMID 26014281]; Zinc deficiency [PMID 18593933]; acrylamide [PMID 32763439]; aristolochic acid A [PMID 33212167]; benzo[a]pyrene [PMID 20064835, 27901495]; bis(2-chloroethyl) sulfide [PMID 25102026]; butanal [PMID 26079696]; copper(II) sulfate [PMID 19549813]; disulfiram [PMID 24690739]; hydrogen peroxide [PMID 20044591]; paracetamol [PMID 29067470, 33387578]; propanal [PMID 26079696]; silicon dioxide [PMID 23806026, 25895662]; sodium dodecyl sulfate [PMID 31734321]; tris(2-butoxyethyl) phosphate [PMID 29024780]; valproic acid [PMID 29154799].